Text mining of the figure suggests these Homo sapiens genes: NOTCH4, NOTCH1, NOTCH2, APP, NOTCH3

Caption: Pathologic Aβ production can be mediated by (a) altered γ-secretase specificity resulting in increased Aβ42∶Aβ40 ratios leading to increased pathogenic plaque deposition (b) increased BACE1 activity which increases the levels of available APP substrate and therefore production of Aβ peptides (c) increased APP γ-secretase activity which results in increased Aβ production. In addition to pathogenic Aβ pathways, loss of Notch1 signaling due to decreased Notch1 γ-secretase activity may also lead to a neurodegenerative state (d). The data presented here implicates aging in pathways (a), (b), and (d) in the development of AD whereas (c) is an additional causative pathway implicated in the pathogenesis of neurodegeneration in females.
Paper: Gender- and Age-Dependent γ-Secretase Activity in Mouse Brain and Its Implication in Sporadic Alzheimer Disease. Lisa Placanica, et al. PLoS One. 2009;4(4):e5088. PMC2661375, F6
Pathway figure: Gender- and Age-Dependent Gamma-Secretase Activity in Mouse Brain and Its Implication in Sporadic Alzheimer Disease
